Reaction: sodium propionate (MNXM161202) [side 1] = sodium propionate (MNXM161202) [side 2]
Mass and charge balanced. Transport between compartments.
Compounds:
- sodium propionate (MNXM161202; chebi:132106), C3H5NaO2, charge 0, SMILES CCC(=O)[O-].[Na+]

The same reaction in each source database:
- ModelSEED: Sodium propionate [inside] = Sodium propionate [outside]

Names: TrnRxn_cpd30710

Source identifiers: ModelSEED rxn39211
MetaNetX MNXR182814
